NDUFB3 (NADH dehydrogenase (ubiquinone) 1 beta subcomplex, 3, 12kDa)
Signalling relations curated in SPIKE. Organism: Homo sapiens.

- Member of: HP subcomplex (complex)
- Interacts with: ATP5F1C (IP) [PMID 16169070]